MNXR112716: 2-methylfumaryl-CoA 1,4-CoA-mutase

Reaction: 2-methylfumaryl-CoA (MNXM1102866) = 3-methylfumaryl-CoA (MNXM12237)
Mass and charge balanced.
Compounds:
- 2-methylfumaryl-CoA (MNXM1102866; chebi:75635), C26H35N7O19P3S, charge -5, SMILES C/C(=C\C(=O)[O-])C(=O)SCCNC(=O)CCNC(=O)[C@H](O)C(C)(C)COP(=O)([O-])OP(=O)([O-])OC[C@H]1O[C@@H](N2C=NC3=C2N=CN=C3N)[C@H](O)[C@@H]1OP(=O)([O-])[O-]
- 3-methylfumaryl-CoA (MNXM12237; chebi:75636), C26H35N7O19P3S, charge -5, SMILES C/C(=C\C(=O)SCCNC(=O)CCNC(=O)[C@H](O)C(C)(C)COP(=O)([O-])OP(=O)([O-])OC[C@H]1O[C@@H](N2C=NC3=C2N=CN=C3N)[C@H](O)[C@@H]1OP(=O)([O-])[O-])C(=O)[O-]
EC numbers: 2.8.3.-; 5.4.1.3 (2-methylfumaryl-CoA isomerase)

The same reaction in each source database:
- KEGG R09283 (2-methylfumaryl-CoA 1,4-CoA-mutase): 2-Methylfumaryl-CoA <=> 3-Methylfumaryl-CoA
- MetaCyc RXN-13230: 2-methylfumaryl-CoA <=> 3-methylfumaryl-CoA
- Rhea 38267: 2-methylfumaryl-CoA = 3-methylfumaryl-CoA
- ModelSEED rxn16143 (mesaconyl-CoA C1,C4-CoA-mutase; R09283; mesaconyl-C1-CoA C4-CoA transferase): Mesaconyl-CoA = Mesaconyl-C4-CoA
